Signed pathway graph from Reactome. Organism: Homo sapiens.

FASL:FAS Receptor monomer is a complex of FASLG, FAS
FASL:FAS Receptor Trimer is a complex of FASL:FAS Receptor monomer
FASL:FAS Receptor Trimer:FADD complex is a complex of FADD, FASL:FAS Receptor Trimer
FASL:FAS Receptor Trimer:FADD:pro-Caspase-10 is a complex of FASL:FAS Receptor Trimer:FADD complex, CASP10
FASL:FAS Receptor Trimer:FADD:pro-Caspase-8 DISC is a complex of CASP8, FASL:FAS Receptor Trimer:FADD complex

Genes (5): CASP10, CASP8, FADD, FAS, FASLG

Pathway: FasL/ CD95L signaling